Pathway figure: Proposed novel signaling pathway in the development of diabetic retinopathy
Paper: Adenosine Deaminase-2–Induced Hyperpermeability in Human Retinal Vascular Endothelial Cells Is Suppressed by MicroRNA-146b-3p. Yara A. Samra, et al. Invest Ophthalmol Vis Sci. 2017 Feb;58(2):933-943. PMC5300249, F10
Automatic matches of the figure's words to Homo sapiens gene names (unchecked): IL6, ICAM1, TNF

Caption: Proposed novel signaling pathway in the development of diabetic retinopathy. During diabetes, leaked glycated proteins initiate the inflammatory cascade of DR through activation of ADA2 in macrophages and production of soluble inflammatory cytokines like TNF-α and IL-6, which activate leukocyte adhesion to retinal endothelial cells and finally leads to disruption of tight junction proteins and breakdown of the BRB. MicroRNA-146b-3p might be able to inhibit the production of inflammatory cytokines from macrophages through inhibition of ADA2 and subsequently might protect BRB. This signaling pathway suggests ADA2 as a potential therapeutic target to prevent or at least minimize the microvascular dysfunction in DR.
